CtBP complex

Organism: Homo sapiens

Subunits:
Lysine-specific histone demethylase 1A (KDM1A, UniProt O60341), EC 1.-.-.-. Histone demethylase that demethylates both 'Lys-4' (H3K4me) and 'Lys-9' (H3K9me) of histone H3, thereby acting as a coactivator or a corepressor, depending on the context. Acts by oxidizing the substrate by FAD to generate the corresponding imine that is subsequently hydrolyzed. Acts as a corepressor by mediating demethylation of H3K4me, a specific tag for epigenetic transcriptional activation. Demethylates both mono- (H3K4me1) and di-methylated (H3K4me2) H3K4me. May play a role in the repression of neuronal genes. Alone, it is unable to demethylate H3K4me on nucleosomes and requires the presence of RCOR1/CoREST to achieve such activity. Also acts as a coactivator of androgen receptor (ANDR)-dependent transcription, by being recruited to ANDR target genes and mediating demethylation of H3K9me, a specific tag for epigenetic transcriptional repression. The presence of PRKCB in ANDR-containing complexes, which mediates phosphorylation of 'Thr- 6' of histone H3 (H3T6ph), a specific tag that prevents demethylation H3K4me, prevents H3K4me demethylase activity of KDM1A. Demethylates di-methylated 'Lys-370' of p53/TP53 which prevents interaction of p53/TP53 with TP53BP1 and represses p53/TP53-mediated transcriptional activation. Demethylates and stabilizes the DNA methylase DNMT1. Required for gastrulation during embryogenesis
E3 SUMO-protein ligase CBX4 (CBX4, UniProt O00257), EC 6.3.2.-. E3 SUMO-protein ligase which facilitates SUMO1 conjugation by UBE2I. Involved in the sumoylation of HNRNPK, a p53/TP53 transcriptional coactivator, hence indirectly regulates p53/TP53 transcriptional activation resulting in p21/CDKN1A expression. Monosumoylates ZNF131.
Chromodomain Y-like protein (CDYL, UniProt Q9Y232), EC 2.3.1.48. Acts as repressor of transcription (By similarity). Has histone acetyltransferase activity, with a preference for histone H4.
C-terminal-binding protein 1 (CTBP1, UniProt Q13363), EC 1.1.1.-. Involved in controlling the equilibrium between tubular and stacked structures in the Golgi complex. Functions in brown adipose tissue (BAT) differentiation. Corepressor targeting diverse transcription regulators such as GLIS2. Has dehydrogenase activity
C-terminal-binding protein 2 (CTBP2, UniProt P56545). Corepressor targeting diverse transcription regulators. Functions in brown adipose tissue (BAT) differentiation (By similarity).
Histone-lysine N-methyltransferase EHMT1 (EHMT1, UniProt Q9H9B1), EC 2.1.1.-; 2.1.1.43. Histone methyltransferase that specifically mono- and dimethylates 'Lys-9' of histone H3 (H3K9me1 and H3K9me2, respectively) in euchromatin. H3K9me represents a specific tag for epigenetic transcriptional repression by recruiting HP1 proteins to methylated histones. Also weakly methylates 'Lys-27' of histone H3 (H3K27me). Also required for DNA methylation, the histone methyltransferase activity is not required for DNA methylation, suggesting that these 2 activities function independently. Probably targeted to histone H3 by different DNA-binding proteins like E2F6, MGA, MAX and/or DP1. During G0 phase, it probably contributes to silencing of MYC- and E2F-responsive genes, suggesting a role in G0/G1 transition in cell cycle. In addition to the histone methyltransferase activity, also methylates non-histone proteins: mediates dimethylation of 'Lys-373' of p53/TP53.
Histone-lysine N-methyltransferase EHMT2 (EHMT2, UniProt Q96KQ7), EC 2.1.1.-; 2.1.1.43. Histone methyltransferase that specifically mono- and dimethylates 'Lys-9' of histone H3 (H3K9me1 and H3K9me2, respectively) in euchromatin. H3K9me represents a specific tag for epigenetic transcriptional repression by recruiting HP1 proteins to methylated histones. Also mediates monomethylation of 'Lys-56' of histone H3 (H3K56me1) in G1 phase, leading to promote interaction between histone H3 and PCNA and regulating DNA replication. Also weakly methylates 'Lys-27' of histone H3 (H3K27me). Also required for DNA methylation, the histone methyltransferase activity is not required for DNA methylation, suggesting that these 2 activities function independently. Probably targeted to histone H3 by different DNA-binding proteins like E2F6, MGA, MAX and/or DP1. May also methylate histone H1. In addition to the histone methyltransferase activity, also methylates non-histone proteins: mediates dimethylation of 'Lys-373' of p53/TP53. Also methylates CDYL, WIZ, ACIN1, DNMT1, HDAC1, ERCC6, KLF12 and itself.
Histone deacetylase 1 (HDAC1, UniProt Q13547), EC 3.5.1.98. Responsible for the deacetylation of lysine residues on the N-terminal part of the core histones (H2A, H2B, H3 and H4). Histone deacetylation gives a tag for epigenetic repression and plays an important role in transcriptional regulation, cell cycle progression and developmental events. Histone deacetylases act via the formation of large multiprotein complexes. Deacetylates SP proteins, SP1 and SP3, and regulates their function. Component of the BRG1-RB1-HDAC1 complex, which negatively regulates the CREST-mediated transcription in resting neurons. Upon calcium stimulation, HDAC1 is released from the complex and CREBBP is recruited, which facilitates transcriptional activation. Deacetylates TSHZ3 and regulates its transcriptional repressor activity. Deacetylates 'Lys-310' in RELA and thereby inhibits the transcriptional activity of NF-kappa-B. Deacetylates NR1D2 and abrogates the effect of KAT5-mediated relieving of NR1D2 transcription repression activity. Component of a RCOR/GFI/KDM1A/HDAC complex that suppresses, via histone deacetylase (HDAC) recruitment, a number of genes implicated in multilineage blood cell development. Involved in CIART-mediated transcriptional repression of the circadian transcriptional activator: CLOCK-ARNTL/BMAL1 heterodimer. Required for the transcriptional repression of circadian target genes, such as PER1, mediated by the large PER complex or CRY1 through histone deacetylation.
Histone deacetylase 2 (HDAC2, UniProt Q92769), EC 3.5.1.98. Forms transcriptional repressor complexes by associating with MAD, SIN3, YY1 and N-COR. Interacts in the late S-phase of DNA-replication with DNMT1 in the other transcriptional repressor complex composed of DNMT1, DMAP1, PCNA, CAF1. Deacetylates TSHZ3 and regulates its transcriptional repressor activity
Ligand-dependent corepressor (LCOR, UniProt Q96JN0). May act as transcription activator that binds DNA elements with the sequence 5'-CCCTATCGATCGATCTCTACCT-3' (By similarity). Repressor of ligand-dependent transcription activation by target nuclear receptors. Repressor of ligand-dependent transcription activation by ESR1, ESR2, NR3C1, PGR, RARA, RARB, RARG, RXRA and VDR.
REST corepressor 1 (RCOR1, UniProt Q9UKL0). Essential component of the BHC complex, a corepressor complex that represses transcription of neuron-specific genes in non-neuronal cells. The BHC complex is recruited at RE1/NRSE sites by REST and acts by deacetylating and demethylating specific sites on histones, thereby acting as a chromatin modifier. In the BHC complex, it serves as a molecular beacon for the recruitment of molecular machinery, including MeCP2 and SUV39H1, that imposes silencing across a chromosomal interval. Plays a central role in demethylation of Lys-4 of histone H3 by promoting demethylase activity of KDM1A on core histones and nucleosomal substrates. It also protects KDM1A from the proteasome. Component of a RCOR/GFI/KDM1A/HDAC complex that suppresses, via histone deacetylase (HDAC) recruitment, a number of genes implicated in multilineage blood cell development and controls hematopoietic differentiation.
REST corepressor 3 (RCOR3, UniProt Q9P2K3). May act as a component of a corepressor complex that represses transcription.
Ras-responsive element-binding protein 1 (RREB1, UniProt Q92766). Transcription factor that binds specifically to the RAS- responsive elements (RRE) of gene promoters. May be involved in Ras/Raf-mediated cell differentiation by enhancing calcitonin expression. Represses the angiotensinogen gene. Negatively regulates the transcriptional activity of AR. Potentiates the transcriptional activity of NEUROD1
Zinc finger E-box-binding homeobox 1 (ZEB1, UniProt P37275). Inhibits interleukin-2 (IL-2) gene expression. May be responsible for transcriptional repression of the IL-2 gene. Enhances or represses the promoter activity of the ATP1A1 gene depending on the quantity of cDNA and on the cell type
Zinc finger E-box-binding homeobox 2 (ZEB2, UniProt O60315). Transcriptional inhibitor that binds to DNA sequence 5'-CACCT-3' in different promoters. Represses transcription of E-cadherin.
Zinc finger protein 217 (ZNF217, UniProt O75362). Binds to the promoters of target genes and functions as repressor. Promotes cell proliferation and antagonizes cell death. Promotes phosphorylation of AKT1 at 'Ser-473'.
Zinc finger protein 516 (ZNF516, UniProt Q92618). Transcriptional regulator that binds to the promoter and activates the transcription of genes promoting brown adipose tissue (BAT) differentiation. Among brown adipose tissue-specific genes, binds the proximal region of the promoter of the UCP1 gene to activate its transcription and thereby regulate thermogenesis (By similarity). May also play a role in the cellular response to replication stress (PubMed:23446422).